Organism: Homo sapiens
Source: CancerGeneCensus, tumour types somatic

Members (3):
MPL, NIN, PDE4DIP

Category: MPN